Reaction: LSM-6641 (MNXM1364190) = Gibberellin A5 (MNXM1364244)
Not balanced or not checked.
Compounds:
- LSM-6641 (MNXM1364190; chebi:95296), C19H22O6, charge 0, SMILES C=C1C[C@]23C[C@@]1(O)CC[C@H]2[C@@]12C=C[C@H](O)[C@](C)(C(=O)O1)[C@H]2[C@@H]3C(=O)O
- Gibberellin A5 (MNXM1364244; keggC:C11871), C19H22O5, charge 0, SMILES C=C1C[C@]23C[C@@]1(O)CC[C@H]2[C@@]12CC=C[C@](C)(C(=O)O1)[C@H]2[C@@H]3C(=O)O

The same reaction in each source database:
- KEGG: Gibberellin A5 <=> Gibberellin A3
- ModelSEED: Gibberellin A5 = Gibberellin

Names: R06347
EC numbers: 1.14.11.-
Source identifiers: KEGG R06347, ModelSEED rxn04220
MetaNetX MNXR149526
